# UBE2A
Organism: Homo sapiens
Identifier: P49459
Protein name: Ubiquitin-conjugating enzyme E2 A

Regulation collected from pathway and interaction resources:
CDK2 (Cyclin-dependent kinase 2) activates UBE2A [HPRD, HPRD-phos, NetworKIN, PhosphoPoint, PhosphoSite, SIGNOR, iPTMnet, phosphoELM; PMID 11953320, 17570479]
CDK9 (Cyclin-dependent kinase 9) activates UBE2A [REACH, RLIMS-P, SIGNOR, Sparser; PMID 22722497, 33281625]
CDK1 (Cyclin-dependent kinase 1) activates UBE2A [HPRD, HPRD-phos, PhosphoPoint, PhosphoSite, SIGNOR, iPTMnet, phosphoELM; PMID 11953320]
GSK3B (Glycogen synthase kinase-3 beta) activates UBE2A [NetworKIN, PhosphoNetworks, Wang; PMID 17570479]
MDM2 (E3 ubiquitin-protein ligase Mdm2) activates UBE2A [HPRD, Wang; PMID 12640129]
RPS27A+UBA1 complex activates UBE2A [SIGNOR; PMID 34199813]
RPS27A+UBA6 complex activates UBE2A [SIGNOR; PMID 34199813]
UBA1+UBA52 complex activates UBE2A [SIGNOR; PMID 34199813]
UBA1+UBB complex activates UBE2A [SIGNOR; PMID 34199813]
UBA1+UBC complex activates UBE2A [SIGNOR; PMID 34199813]
UBA52+UBA6 complex activates UBE2A [SIGNOR; PMID 34199813]
UBA6+UBB complex activates UBE2A [SIGNOR; PMID 34199813]
UBA6+UBC complex activates UBE2A [SIGNOR; PMID 34199813]
Signalling regulators without a cited paper, each activates UBE2A: BMX, BUB1, CSNK1E, PLG, TGFBR2 [Wang]; CDK5, MAPK1, MAPK8 [PhosphoNetworks, Wang]
Signalling regulators without a cited paper, each inhibits UBE2A: HSP90AA1, HSPA1A, HSPA1B, SERPINF2 [Wang]
Phosphorylation at Ser45 by CDK1 [KEA; PMID 11953320]; CDK2 [KEA; PMID 11953320]
Phosphorylation at Ser90 by CDK1 [HPRD, KEA; PMID 11953320]; CDK2 [HPRD, KEA; PMID 11953320]
Phosphorylation at Ser120 by CDK2 [HPRD, KEA, PhosphoSite, SIGNOR, phosphoELM; PMID 11953320, 17570479]; CDK9 [REACH, RLIMS-P, SIGNOR, Sparser; PMID 22722497, 33281625]; CDK1 [HPRD, KEA, PhosphoSite, SIGNOR, phosphoELM; PMID 11953320]
Binding partners, no direction known: CDKN2A [DIP, HPRD; PMID 12640129]; CDKN2A [DIP, HPRD; PMID 12640129]; RAD18 [BioGRID, HINT, HPRD, IntAct, Lit-BM-17, SPIKE; PMID 18926833, 10884424, 10908344, 15509568, 17108083, 18363965, 21967848, 22904075, 24672041, 25023518, 26170230, 26496610, 27377895, 31887036, 19549727, 15359278, 21858012, 22456510, 25582440, 20971043]; SDCBP [HuRI, IntAct; PMID 25416956, 32296183]; UBR3 [Lit-BM-17, SPIKE; PMID 19549727, 21816346, 25582440]; UBR4 [HINT, Lit-BM-17, SPIKE; PMID 38182926, 19549727, 25582440]; ZMYM2 [HPRD, Lit-BM-17; PMID 12776193]

Intercellular roles and location: intracellular